psychosine receptor
KEGG ortholog K08416
Symbol: GPR65, TDAG8

## Functional classification
KEGG Orthology (KO) > Brite Hierarchies > Protein families: signaling and cellular processes > G protein-coupled receptors
G protein-coupled receptors > Rhodopsin family > Others > Proton-sensing GPCRs

## Genes in model organisms
Homo sapiens (human): GPR65
Mus musculus (house mouse): Gpr65
Rattus norvegicus (rat): Gpr65

## References
Kyaw H et al. Cloning, characterization, and mapping of human homolog of mouse T-cell death-associated gene. DNA Cell Biol 17:493-500 (1998) PMID:9655242
